ent-1,3,6,11-tetrahydroxykaur-16-ene-15-one 3,11-diacetate
Homo sapiens, Comparative Toxicogenomics Database, MeSH C530049

Ent-1,3,6,11-tetrahydroxykaur-16-ene-15-one 3,11-diacetate results in decreased expression of protein:
- BCL2, BIRC2, BIRC3, CCND1, XIAP (PMID 19509257)

Ent-1,3,6,11-tetrahydroxykaur-16-ene-15-one 3,11-diacetate results in increased cleavage of protein:
- CASP3, CASP9, PARP1 (PMID 19509257)

Ent-1,3,6,11-tetrahydroxykaur-16-ene-15-one 3,11-diacetate results in increased expression of protein:
- BAX (PMID 19509257)

Ent-1,3,6,11-tetrahydroxykaur-16-ene-15-one 3,11-diacetate results in decreased phosphorylation of protein:
- NFKBIA (PMID 19509257)

Interactions in context:
- Dithiothreitol inhibits the reaction [ent-1,3,6,11-tetrahydroxykaur-16-ene-15-one 3,11-diacetate results in increased activity of NFKBIA protein] (PMID 19509257)
- ent-1,3,6,11-tetrahydroxykaur-16-ene-15-one 3,11-diacetate binds to and affects the localization of and affects the activity of NFKBIA protein (PMID 19509257)
- ent-1,3,6,11-tetrahydroxykaur-16-ene-15-one 3,11-diacetate affects the localization of and affects the activity of RELA protein (PMID 19509257)

Effects on cell and tissue processes:
- Dithiothreitol inhibits the reaction [ent-1,3,6,11-tetrahydroxykaur-16-ene-15-one 3,11-diacetate results in increased negative regulation of NIK/NF-kappaB signaling], in Colon, Cell Line, Tumor (PMID 19509257)
- ent-1,3,6,11-tetrahydroxykaur-16-ene-15-one 3,11-diacetate results in increased negative regulation of NIK/NF-kappaB signaling, in Colon, Cell Line, Tumor (PMID 19509257)
- ent-1,3,6,11-tetrahydroxykaur-16-ene-15-one 3,11-diacetate inhibits the reaction [Hydrogen Peroxide results in increased positive regulation of NIK/NF-kappaB signaling], in Colon, Cell Line, Tumor (PMID 19509257)
- ent-1,3,6,11-tetrahydroxykaur-16-ene-15-one 3,11-diacetate inhibits the reaction [Lipopolysaccharides results in increased positive regulation of NIK/NF-kappaB signaling], in Colon, Cell Line, Tumor (PMID 19509257)
- ent-1,3,6,11-tetrahydroxykaur-16-ene-15-one 3,11-diacetate inhibits the reaction [Tetradecanoylphorbol Acetate results in increased positive regulation of NIK/NF-kappaB signaling], in Colon, Cell Line, Tumor (PMID 19509257)
- ent-1,3,6,11-tetrahydroxykaur-16-ene-15-one 3,11-diacetate inhibits the reaction [TNF protein results in increased positive regulation of NIK/NF-kappaB signaling], in Colon, Cell Line, Tumor (PMID 19509257)
- ent-1,3,6,11-tetrahydroxykaur-16-ene-15-one 3,11-diacetate affects regulation of apoptotic process, in Colon, Cell Line, Tumor (PMID 19509257)
